Vicenistatin biosynthetic gene cluster (DoBISCUIT)

Organism: Streptomyces halstedii; strain HC34

Genes, in cluster order
- vinR1 (Vicen_00010, AB086653 367-1, -): putative transcriptional regulator(fragment). 4.1 transcriptional regulator
- vinA (Vicen_00020, AB086653 695-1762, +): putative glucose-1-phosphate thymidylyltransferase putative dTDP-glucose synthase. 2.3 modification addition of sugar moiety; EC 2.7.7.24
  PMID 15112997: Cloning, sequencing, and functional analysis of the biosynthetic gene cluster of macrolactam antibiotic vicenistatin in Streptomyces halstedii. (Chem Biol. , 2004) Curator's comment: vicenistatin生合成gene clusterの同定論文。 VinA (355aa) : dTDP-glucose synthase 配列解析からの機能推定。 vicenistatinに含まれるアミノ糖vicenisamineの生合成第一ステップに関与。 glucose-1-phosphate->dTDP glucose Related Reference ACC Q194R4 NITE Mith_00060 PmId PMID 9150235: Cloning and insertional inactivation of Streptomyces argillaceus genes involved in the earliest steps of biosynthesis of the sugar moieties of the antitumor polyketide mithramycin. (J Bacteriol. , 1997) Curator's comment: 7th, 70%, 1e-142 Streptomyces argillaceus_mtmD DTDP-glucose synthase E. coli発現タンパクで以下の2酵素の活性みている。 mtmD: glucose-1-phosphate:dTTP thymidylyl transferase mtmE: dTDP-D-glucose 4,6-dehydratase mtmD mutant -- accumulates premithramycinone
- vinB (Vicen_00030, AB086653 1759-2730, +): putative dTDP-glucose 4,6-dehydratase. 2.3 modification addition of sugar moiety; EC 4.2.1.46
  PMID 15112997: Cloning, sequencing, and functional analysis of the biosynthetic gene cluster of macrolactam antibiotic vicenistatin in Streptomyces halstedii. (Chem Biol. , 2004) Curator's comment: vicenistatin生合成gene clusterの同定論文。 VinB (323aa) : dTDP-glucose 4,6-dehydratase 配列解析からの機能推定。 vicenistatinに含まれるアミノ糖vicenisamineの生合成第二ステップに関与。 dTDP glucose->dTDP-4-keto-6-deoxyglucose Related Reference ACC Q194R3 NITE Mith_00070 PmId PMID 9150235: Cloning and insertional inactivation of Streptomyces argillaceus genes involved in the earliest steps of biosynthesis of the sugar moieties of the antitumor polyketide mithramycin. (J Bacteriol. , 1997) Curator's comment: 11th, 72%, 1e-124 Streptomyces argillaceus_mtmE dTDP-glucose 4,6-dehydratase (EC 4.2.1.46) E. coli発現タンパクで活性みている。 mtmD: glucose-1-phosphate:dTTP thymidylyl transferase mtmE: dTDP-D-glucose 4,6-dehydratase
- vinC (Vicen_00040, AB086653 2790-4049, +): glycosyltransferase. 2.3 modification addition of sugar moiety
  PMID 15112997: Cloning, sequencing, and functional analysis of the biosynthetic gene cluster of macrolactam antibiotic vicenistatin in Streptomyces halstedii. (Chem Biol. , 2004) PMID 17388594: Substrate flexibility of vicenisaminyltransferase VinC involved in the biosynthesis of vicenistatin. (J Am Chem Soc. , 2007) Curator's comment: [PMID: 15112997](2004) vicenistatin生合成gene clusterの同定論文。 VinC (419aa) : glycosyltransferase 合成されたvicenisamineをaglyconにTransferするGlycosyltransferase。 In vitroでE.coliで強制発現したVinCはaglyconにvicenisamineを添加できることが示されている。 --- [PMID: 17388594](2007) 同じ著者らのVinCに関する続報。 VinCは基質特異性が広い。
- vinP2 (Vicen_00050, AB086653 4412-11194, +): polyketide synthase. 1.1 PKS
  modules and substrates: 4 methylmalonyl-CoA
  domain order (lower case is inactive): KS - AT - DH - ER - KR - ACP
  PMID 15112997: Cloning, sequencing, and functional analysis of the biosynthetic gene cluster of macrolactam antibiotic vicenistatin in Streptomyces halstedii. (Chem Biol. , 2004) Curator's comment: vicenistatin生合成gene clusterの同定論文。 VinP2 (2260aa) : PKS module 4
- vinP3 (Vicen_00060, AB086653 11260-21348, +): polyketide synthase. 1.1 PKS
  modules and substrates: 5 malonyl-CoA; 6 methylmalonyl-CoA
  domain order (lower case is inactive): KS - AT - DH - KR - ACP - KS - AT - KR - ACP
  PMID 15112997: Cloning, sequencing, and functional analysis of the biosynthetic gene cluster of macrolactam antibiotic vicenistatin in Streptomyces halstedii. (Chem Biol. , 2004) Curator's comment: vicenistatin生合成gene clusterの同定論文。 VinP3 (3362aa) : PKS modules 5 and 6
- vinP4 (Vicen_00070, AB086653 21411-32837, +): polyketide synthase. 1.1 PKS
  modules and substrates: 7 malonyl-CoA; 8 malonyl-CoA
  domain order (lower case is inactive): KS - AT - DH - KR - ACP - KS - AT - DH - KR - ACP - TE
  PMID 15112997: Cloning, sequencing, and functional analysis of the biosynthetic gene cluster of macrolactam antibiotic vicenistatin in Streptomyces halstedii. (Chem Biol. , 2004) Curator's comment: vicenistatin生合成gene clusterの同定論文。 VinP4 (3808aa) : PKS modules 7 and 8 C末にあるTE domainが、mature seco-acidの放出とmacrolactam形成を担うかもしれない。
- vinG (Vicen_00080, AB086653 33972-33262, -): putative NDP-hexose N-methyltransferase. vicenisamine; 2.3 modification addition of sugar moiety; EC 2.1.1.-
  PMID 15112997: Cloning, sequencing, and functional analysis of the biosynthetic gene cluster of macrolactam antibiotic vicenistatin in Streptomyces halstedii. (Chem Biol. , 2004) Curator's comment: vicenistatin生合成gene clusterの同定論文。 VinG (236aa) : N-methyltransferase 配列解析からの機能推定。 vicenistatinに含まれるアミノ糖vicenisamineの生合成最終ステップ。 amino基をN-methyl化して、dTDP-vicenisamineを得ると考えられる。 Related Reference ACC Q9ZGH6 NITE Pikro_00100 PmId PMID 9770448: A gene cluster for macrolide antibiotic biosynthesis in Streptomyces venezuelae: architecture of metabolic diversity. (Proc Natl Acad Sci U S A. , 1998) PMID 12119032: Expression, purification, and characterization of two N,N-dimethyltransferases, tylM1 and desVI, involved in the biosynthesis of mycaminose and desosamine. (Biochemistry. , 2002) Curator's comment: 15th, 45%, 1e-44 Streptomyces venezuelae_desVI N,N-dimethyltransferase --- [PMID: 9770448](1998) 12員環骨格を持つMethymycin and Neomethymycinと、14員環骨格を持つNarbomycin and Pikromycinの生合成で共有されるclusterの同定。 DesVI: N,N-Dimethyltransferase desI, desII, desIII, desIV, desV, desVI, and desVIII はdeoxysugar生合成を担う。 desVI のDeletion/replacement mutationにより、methymycin, neomethymycin, narbomycin, and pikromycinは非産生。それらのaglyconeである10-deoxymethynolide and narbonolideを蓄積。 --- [PMID: 12119032](2002)abstract N,N-dimethyltransferasesであるtylM1 and desVI の過剰発現、精製、触媒機能確認。 TylM1 and DesVI はhomodimeric proteinで、ほとんど同じ生化学的特性を持つ。
- vinF (Vicen_00090, AB086653 35137-33980, -): putative NDP-hexose C-4 aminotransferase. vicenisamine; 2.3 modification addition of sugar moiety; EC 2.6.1.-
  PMID 15112997: Cloning, sequencing, and functional analysis of the biosynthetic gene cluster of macrolactam antibiotic vicenistatin in Streptomyces halstedii. (Chem Biol. , 2004) Curator's comment: vicenistatin生合成gene clusterの同定論文。 VinF (385aa) : aminotransferase 配列解析からの機能推定。 vicenistatinに含まれるアミノ糖vicenisamine生合成の最後から2番目のステップ。 C-4 keto基にアミノ基を転移させる。 Related Reference ACC Q9ZGH0 NITE Pikro_00160 PmId PMID 17630700: Molecular architecture of DesI: a key enzyme in the biosynthesis of desosamine. (Biochemistry. , 2007) Curator's comment: 5th, 56%, 1e-109 Streptomyces venezuelae_desI 4-dehydrase [Pikro_00160]putative dTDP-4-keto-6-deoxyglucose 4-aminotransferase PLP-dependent aminotransferase_DesIのX線結晶構造解析。 DesIをその反応産物であるdTDP-4-amino-4,6-dideoxyglucoseとの複合体で解析。 DesIと同様に産物のdideoxyglucosyl基とタンパクとの間の水素結合相互作用がないHelicobacter pylori_PseCとの構造比較から、転移する糖の向きの違いを説明している。 DesIの精製はSDS-PAGEで判断しているだけ。 基質を確認したり活性を見てはいない。 ACC Q331S0 PmId PMID 17532307: Enzymatic synthesis of dTDP-4-amino-4,6-dideoxy-D-glucose using GerB (dTDP-4-keto-6-deoxy-D-glucose aminotransferase). (Carbohydr Res. , 2007) Curator's comment: 7th, 53%, 1e-107 Streptomyces sp. KCTC 0041BP_gerB 3,4-dehydratase-like protein Streptomyces sp., GERI-155 = Streptomyces sp. KCTC 0041BP 5つの酵素がglucose-1-phosphate and TMPから大規模にdTDP-4-amino-4,6-dideoxy-D-glucoseを合成するために使用された。 GerB (dTDP-4-keto-6-deoxy-d-glucose aminotransferase)はdTDP-4-keto-6-deoxy-D-glucoseからのdTDP-4-amino-4,6-dideoxy-D-glucoseの酵素的合成において使用された。
- vinD (Vicen_00100, AB086653 35332-36801, +): putative NDP-hexose 2,3-dehydratase. vicenisamine; 2.3 modification addition of sugar moiety
  PMID 15112997: Cloning, sequencing, and functional analysis of the biosynthetic gene cluster of macrolactam antibiotic vicenistatin in Streptomyces halstedii. (Chem Biol. , 2004) Curator's comment: vicenistatin生合成gene clusterの同定論文。 VinD (489aa) : dTDP-glucose 2,3-dehydratase 配列解析からの機能推定。 vicenistatinに含まれるアミノ糖vicenisamine生合成の3番目のステップ。 dTDP-4-keto-6-deoxyglucoseで2,3位の脱水反応を仲介し、dTDP-3,4-diketo-2,6-dideoxyglucoseを得る。 Related Reference ACC Q9ALN6 NITE Spino_00070 PmId PMID 18345667: In vitro characterization of the enzymes involved in TDP-D-forosamine biosynthesis in the spinosyn pathway of Saccharopolyspora spinosa. (J Am Chem Soc. , 2008) Curator's comment: 22nd(Q9ALN6) 52%, 1e-125 Saccharopolyspora spinosa_spnO Probable NDP-hexose-2,3-dehydratase [Spino_00070]dTDP-4-keto-6-deoxy-D-glucose 2,3-dehydratase Forosamine合成の初期段階で NDP-4-keto-6-deoxy-glucoseの2,3位の脱水反応を行う。 --- [PMID: 18345667] dTDP-4-keto-6-deoxy-D-glucose 2,3-dehydratase_SpnO dTDP-D-glucose, RfbB(dTDP-D-glucose→dTDP-4-keto-6-deoxy-D-glucose), and either NADH or NADPHと一緒にSpnO and SpnNをインキュベートし、NAD(P)Hの消費量をフォローしてtandem reactionを測定。SpnO or SpnNのどちらかを欠いた場合、消費が見られなかった。 dTDP-3,4-diketo-2,6-dideoxy-D-glucoseは不安定で急速にdTDP and maltolに分解してしまうため、SpnOのみの触媒効率は定量できていない。 -- SpnNはdTDP-3,4-diketo-2,6-dideoxy-D-glucose 3-ketoreductaseであることが他で報告されている。
- vinE (Vicen_00110, AB086653 36855-37841, +): putative NDP-hexose C-3 ketoreductase. vicenisamine axial-OH; 2.3 modification addition of sugar moiety
  PMID 15112997: Cloning, sequencing, and functional analysis of the biosynthetic gene cluster of macrolactam antibiotic vicenistatin in Streptomyces halstedii. (Chem Biol. , 2004) Curator's comment: vicenistatin生合成gene clusterの同定論文。 VinE (328aa) : dTDP-hexose 2,3-reductase 配列解析からの機能推定。 vicenistatinに含まれるアミノ糖vicenisamine生合成の4番目のステップ。 dTDP-3,4-diketo-2,6-dideoxyglucoseのC-3 keto基をOH基に還元する。 Related Reference ACC Q9XC70 PmId PMID 16448097: A two-stage one-pot enzymatic synthesis of TDP-L-mycarose from thymidine and glucose-1-phosphate. (J Am Chem Soc. , 2006) Curator's comment: 4th(Q9XC70) 62%, 1e-115 Streptomyces fradiae_tylCII(tylC1) NDP-hexose 2,3-enoyl reductase TylCII [PMIDなし]Biosynthesis of Mycarose: Isolation and Characterization of Enzymes Involved in the C-2 Deoxygenation. J Am Chem Soc 1999 TylX3をdTDP-D-glucoseを4,6-dehydrataseで処理した基質と反応するとmaltol産生。これは予測された不安定なdehydration産物の分解の結果であると示唆される。 TylX3にTylC1, NADPHを加えて反応すると、C-3 OH基がaxialなdTDP-2,6-dideoxy-D-glycero-D-glycero-4-hexuloseを産生。 この産物のC-2のHはequatrial positionであることが重水素の取り込みで確認されたので、C-2の立体配置は保持されており、水素化物がNADPHから不安定中間体のC-3 positionへ移されることがほのめかされる。 -- [PMID:16448097]上記論文の引用あり。
- vinH (Vicen_00120, AB086653 38001-38498, +): putative glutamate mutase S chain. 2.2 modification addition of starter unit
  PMID 15112997: Cloning, sequencing, and functional analysis of the biosynthetic gene cluster of macrolactam antibiotic vicenistatin in Streptomyces halstedii. (Chem Biol. , 2004) PMID 16161486: Involvement of glutamate mutase in the biosynthesis of the unique starter unit of the macrolactam polyketide antibiotic vicenistatin. (J Antibiot (Tokyo). , 2005) Curator's comment: [PMID: 15112997](2004) vicenistatin生合成gene clusterの同定論文。 VinH (165aa) : glutamate mutase S subunit 配列解析からの機能推定。 VicenistatinのAglyconのスターターユニットである(2S,3S)-3-methylaspartateを合成する最初のステップを担う。VinI とともに、(S)-glutamateから(2S,3S)-3-methylaspartateへの変換を行う。 --- [PMID: 16161486](2005) 同じ著者らによる続報。 glutamate → 3-methylaspartateへ再編成するglutamate mutaseをコードするvinI を破壊したmutantはvicenistatin非産生。3-methylaspartateを添加すると産生回復。 また、このmutantはstarter unitのmethyl基を欠いた新規vicenistatin派生体(desmethylvicenistatins)を蓄積。このときのstarterは3-methylaspartateではなくaspartateに由来することをfeeding experimentsで確認。 VinHに関しては実験されていない。 Related Reference ACC Q7X542 PmId PMID 12543643: A glutamate mutase is involved in the biosynthesis of the lipopeptide antibiotic friulimicin in Actinoplanes friuliensis. (Antimicrob Agents Chemother. , 2003) Curator's comment: 9th, 51%, 5e-29 Actinoplanes friuliensis_glmA Glutamate mutase subunit A active enzymeは2つのsubunit GlmA and GlmBから成る。 異種性発現、disruption mutagenesisあり。
- vinI (Vicen_00130, AB086653 38495-39904, +): glutamate mutase E chain. 2.2 modification addition of starter unit
  PMID 15112997: Cloning, sequencing, and functional analysis of the biosynthetic gene cluster of macrolactam antibiotic vicenistatin in Streptomyces halstedii. (Chem Biol. , 2004) PMID 16161486: Involvement of glutamate mutase in the biosynthesis of the unique starter unit of the macrolactam polyketide antibiotic vicenistatin. (J Antibiot (Tokyo). , 2005) Curator's comment: [PMID: 15112997](2004) vicenistatin生合成gene clusterの同定論文。 VinI (469aa) : glutamate mutase E subunit 配列解析からの機能推定。 VicenistatinのAglyconのスターターユニットである(2S,3S)-3-methylaspartateを合成する最初のステップを担う。VinHとともに、(S)-glutamateから(2S,3S)-3-methylaspartateへの変換を行う。 --- [PMID: 16161486](2005) 同じ著者らによる続報。 glutamate → 3-methylaspartateへ再編成するglutamate mutaseをコードするvinI を破壊したmutantはvicenistatin非産生。3-methylaspartateを添加すると産生回復。 また、このmutantはstarter unitのmethyl基を欠いた新規vicenistatin派生体(desmethylvicenistatins)を蓄積。このときのstarterは3-methylaspartateではなくaspartateに由来することをfeeding experimentsで確認。 Related Reference ACC Q7X543 PmId PMID 12543643: A glutamate mutase is involved in the biosynthesis of the lipopeptide antibiotic friulimicin in Actinoplanes friuliensis. (Antimicrob Agents Chemother. , 2003) Curator's comment: 7th, 55%, 1e-113 Actinoplanes friuliensis_glmB Glutamate mutase subunit B active enzymeは2つのsubunit GlmA and GlmBから成る。 異種性発現、disruption mutagenesisあり。
- vinJ (Vicen_00140, AB086653 39990-40889, +): amidohydrolase. deprotection S33 family peptidase; 2.2 modification addition of starter unit; EC 3.5.1.-
  PMID 15112997: Cloning, sequencing, and functional analysis of the biosynthetic gene cluster of macrolactam antibiotic vicenistatin in Streptomyces halstedii. (Chem Biol. , 2004) PMID 22010945: A natural protecting group strategy to carry an amino acid starter unit in the biosynthesis of macrolactam polyketide antibiotics. (J Am Chem Soc. , 2011) PMID 24530530: The crystal structure of the amidohydrolase VinJ shows a unique hydrophobic tunnel for its interaction with polyketide substrates. (FEBS Lett. , 2014) Curator's comment: [PMID: 15112997](2004) vicenistatin生合成gene clusterの同定論文。 VinJ (299aa) : proline iminopeptidase vicenistatin生合成で機能するのか不明。 機能したとしても現在のところわからない。 --- [PMID: 22010945](2011) VinJ, K, L, M, N, Oの酵素的解析を行っている論文。 VinJは保護のために付加されたstarter unitのalanineを除去するpeptidaseだとされている。 この機能を検証するため、代理基質としてN-alanyl-secovicenilactam ethyl esterを合成。 この化合物はVinJ存在下でsecovicenilactam ethyl esterへ、VinJ, PKS VinP4-TE domain存在下でvicenilactamへと変換された。 N-alanyl-secovicenilactam ethyl esterはVinP4-TEで環化されないので、VinJによるdeprotection反応がvicenilactam生合成の完了に必要である。 おそらくVinP4-TEによって環化される直前に脱alanineは起こる。 VinJ homologであるBecPも同様の働きが報告されていることから、このタイプのpeptidasesはN末L-alanyl基質の加水分解をすると考えられる。 --- [PMID:24530530](2014) abstract VinJの結晶構造決定と系統発生解析。 Related Reference ACC Q76KX0 PmId PMID 15066172: S-stereoselective piperazine-2-tert-butylcarboxamide hydrolase from Pseudomonas azotoformans IAM 1603 is a novel L-amino acid amidase. (Eur J Biochem. , 2004) Curator's comment: 28th, 55%, 3e-88 Pseudomonas azotoformans
- vinK (Vicen_00150, AB086653 40886-41869, +): alanine-3-amino-2-methylpropionyltransferase. 1.4 Other
  modules and substrates: 0
  domain order (lower case is inactive): AT
  PMID 15112997: Cloning, sequencing, and functional analysis of the biosynthetic gene cluster of macrolactam antibiotic vicenistatin in Streptomyces halstedii. (Chem Biol. , 2004) PMID 22010945: A natural protecting group strategy to carry an amino acid starter unit in the biosynthesis of macrolactam polyketide antibiotics. (J Am Chem Soc. , 2011) PMID 26831085: Structure-based analysis of the molecular interactions between acyltransferase and acyl carrier protein in vicenistatin biosynthesis. (Proc Natl Acad Sci U S A. , 2016) Curator's comment: [PMID: 15112997](2004) vicenistatin生合成gene clusterの同定論文。 VinK (327aa) : acyl CoA-ACP transacylase 配列解析からの機能推定。 type II fatty acid synthasesのmalonyl transferaseに相同性あり。 よってstarter acyl unitをACPに移すことを担うと思われる。 --- [PMID: 22010945](2011) VinJ, K, L, M, N, Oの酵素的解析を行っている論文。 VinP1のACP domainのみを発現し、Sfpでholo型に変換。 alanine-3-amino-2-methylpropionyl-VinL と VinP1-ACPをVinKで反応させ、産物をLC-ESI-MS解析。効率的なdipeptide transferが起こり、alanine-3-amino-2-methylpropionyl-VinP1-ACPが形成された。 また、VinKの基質特異性を確認するため、3つのaminoacyl-VinLs ・3-methylaspartate-VinL ・3-amino-2-methylpropionyl-VinL ・alanine-3-amino-2-methylpropionyl-VinL を基質として検討。 alanine-3-amino-2-methylpropionyl-VinLのみが選択的にVinP1-ACPへ移動された。 --- [PMID: 26831085](2016) VinKおよびVinK-VinL複合体の構造解析。 Related Reference ACC P0AAI9 PmId PMID 1314802: Cloning, nucleotide sequence, and expression of the Escherichia coli fabD gene, encoding malonyl coenzyme A-acyl carrier protein transacylase. (J Bacteriol. , 1992) Curator's comme
- vinL (Vicen_00160, AB086653 41987-42235, +): peptidyl carrier protein. 1.4 Other
  modules and substrates: 0
  domain order (lower case is inactive): PCP
  PMID 15112997: Cloning, sequencing, and functional analysis of the biosynthetic gene cluster of macrolactam antibiotic vicenistatin in Streptomyces halstedii. (Chem Biol. , 2004) PMID 22010945: A natural protecting group strategy to carry an amino acid starter unit in the biosynthesis of macrolactam polyketide antibiotics. (J Am Chem Soc. , 2011) PMID 26831085: Structure-based analysis of the molecular interactions between acyltransferase and acyl carrier protein in vicenistatin biosynthesis. (Proc Natl Acad Sci U S A. , 2016) Curator's comment: [PMID: 15112997](2004) vicenistatin生合成gene clusterの同定論文。 VinL (82aa) : acyl carrier protein 配列解析からの機能推定。 starter unitに関連したaminoacyl carrier proteinとして機能すると考えられる。 starter unit 3-amino-2-methylpropionyl-VinLから、loading moduleのACPへとacyl基は移される。 --- [PMID: 22010945](2011) VinJ, K, L, M, N, Oの酵素的解析を行っている論文。 放出されたphyrophosphateを検出するPhotometric assayにより、ATP-depenent ligase VinM and VinNの基質特異性を確認。 VinNは、3-methylaspartate(3-MeAsp)にのみ特異的に触媒する。また、そのmixtureにholo型VinL(ACP)を加えると、3-MeAsp-VinLが形成されることをLC-ESI-MSで確認している。 よって、VinNは3-MeAspを活性化し、VinLへの移動を触媒する。 --- [PMID: 26831085](2016) VinKおよびVinK-VinL複合体の構造解析。
- vinM (Vicen_00170, AB086653 42289-43863, +): 3-amino-2-methylpropionyl-PCP--alanine ligase alanine-3-amino-2-methylpropionyl-PCP synthetase. protection; 2.2 modification addition of starter unit
  PMID 15112997: Cloning, sequencing, and functional analysis of the biosynthetic gene cluster of macrolactam antibiotic vicenistatin in Streptomyces halstedii. (Chem Biol. , 2004) PMID 22010945: A natural protecting group strategy to carry an amino acid starter unit in the biosynthesis of macrolactam polyketide antibiotics. (J Am Chem Soc. , 2011) Curator's comment: [PMID: 15112997](2004) vicenistatin生合成gene clusterの同定論文。 VinM (524aa) : nonribosomal peptide synthetase 配列解析からの機能推定。 Starter unit合成の際に、(2S,3S)-methylaspartateをActivationする酵素として働く。 NRPSのAドメインに相同性あり。 --- [PMID: 22010945](2011) VinJ, K, L, M, N, Oの酵素的解析を行っている論文。 放出されたphyrophosphateを検出するPhotometric assayにより、ATP-dependent ligase VinM and VinNの基質特異性を確認。 VinMは、L-alanine, glycine, serineのような小さなAAを認識する。最も適しているのはL-alanine. 3-amino-2-methylpropionyl-VinLを、VinM, ATP, L-alanine(or glycine, serine)で反応させて、mixtureの産物をLC-ESI-MS解析。alanine(or 対応するAA)が付加された3-amino-2-methylpropionyl-VinLのシグナルが検出された。 VinN, L, O, Mと基質アミノ酸のone-pot reactionは、alanine-3-amino-2-methylpropionyl-VinLのみを産出した。
- vinN (Vicen_00180, AB086653 44156-45592, +): 3-methylaspartate--PCP ligase 3-methylaspartyl-PCP synthetase. 1.4 Other
  modules and substrates: 0
  domain order (lower case is inactive): A
  PMID 15112997: Cloning, sequencing, and functional analysis of the biosynthetic gene cluster of macrolactam antibiotic vicenistatin in Streptomyces halstedii. (Chem Biol. , 2004) PMID 22010945: A natural protecting group strategy to carry an amino acid starter unit in the biosynthesis of macrolactam polyketide antibiotics. (J Am Chem Soc. , 2011) PMID 25246523: The crystal structure of the adenylation enzyme VinN reveals a unique beta-amino acid recognition mechanism. (J Biol Chem. , 2014) Curator's comment: [PMID: 15112997](2004) vicenistatin生合成gene clusterの同定論文。 配列解析からの機能推定。 Starter unit合成の際に、(2S,3S)-methylaspartateを活性化する酵素として働く。 NRPSのAドメインに相同性あり。 --- [PMID: 22010945](2011) VinJ, K, L, M, N, Oの酵素的解析を行っている論文。 放出されたphyrophosphateを検出するPhotometric assayにより、ATP-dependent ligase VinM and VinNの基質特異性を確認。 VinMは、L-alanine, glycine, serineのような小さなAAを認識する。 VinNは、3-methylaspartate(3-MeAsp)にのみ特異的に触媒する。また、そのmixtureにholo型VinL(ACP)を加えると、3-MeAsp-VinLが形成されることをLC-ESI-MSで確認している。 よって、VinNは3-MeAspを活性化し、VinLへの移動を触媒する。 --- [PMID: 25246523](2014) β-アミノ酸基質として(2S,3S)-3-methylaspartate (3-MeAsp)を活性化する独立型adenylation酵素VinNを、3-MeAspまたはL-aspartateとの複合体で結晶構造解析。変異解析や、α-アミノ酸アデニル化酵素との配列・構造比較、系統解析もしている。
- vinO (Vicen_00190, AB086653 45589-46833, +): 3-methylaspartyl-PCP decarboxylase. 2.2 modification addition of starter unit; EC 4.1.1.-
  PMID 15112997: Cloning, sequencing, and functional analysis of the biosynthetic gene cluster of macrolactam antibiotic vicenistatin in Streptomyces halstedii. (Chem Biol. , 2004) PMID 22010945: A natural protecting group strategy to carry an amino acid starter unit in the biosynthesis of macrolactam polyketide antibiotics. (J Am Chem Soc. , 2011) Curator's comment: [PMID: 15112997](2004) vicenistatin生合成gene clusterの同定論文。 配列解析からの機能推定。 Starter unit合成の中で(2S,3S)-3-methylaspartateのカルボキシル基を除去する。 --- [PMID: 22010945](2011) VinJ, K, L, M, N, Oの酵素的解析を行っている論文。 HPLCで精製した3-methylaspartate(3-MeAsp)-VinLをVinOで反応させて、mixtureの産物をLC-ESI-MS解析。decarboxylationされた3-amino-2-methylpropionyl-VinLが形成されていることを確認している。(ただし、retention timeは3-MeAsp-VinLと似ている。) また、PLP-dependentな酵素であるVinOは3-amino-2-methylpropionyl-VinLのC-2 positionでの異性化も同時に触媒すると提唱されるが、確認はできていない。
- vinP1 (Vicen_00200, AB086653 47012-64492, +): polyketide synthase. 1.1 PKS

PKS Type: TypeI modular
Starter Unit: 3-amino-2-methylpropionyl-ACP
Chain Length: 9
Sugar Unit: vicenisamine
Classification: Macrocyclic Lactam
Activity: Antitumor
Composition: C30H48N2O4, Vicenistatin

References
Cloning, sequencing, and functional analysis of the biosynthetic gene cluster of macrolactam antibiotic vicenistatin in Streptomyces halstedii. Ogasawara Y, Katayama K, Minami A, Otsuka M, Eguchi T, Kakinuma K. Chem Biol. 11 (2004) 79-86, PMID 15112997
Involvement of glutamate mutase in the biosynthesis of the unique starter unit of the macrolactam polyketide antibiotic vicenistatin. Ogasawara Y, Kakinuma K, Eguchi T. J Antibiot (Tokyo). 58 (2005) 468-72, PMID 16161486
Substrate flexibility of vicenisaminyltransferase VinC involved in the biosynthesis of vicenistatin. Minami A, Eguchi T. J Am Chem Soc. 129 (2007) 5102-7, PMID 17388594
A natural protecting group strategy to carry an amino acid starter unit in the biosynthesis of macrolactam polyketide antibiotics. Shinohara Y, Kudo F, Eguchi T. J Am Chem Soc. 133 (2011) 18134-7, PMID 22010945
The crystal structure of the amidohydrolase VinJ shows a unique hydrophobic tunnel for its interaction with polyketide substrates. Shinohara Y, Miyanaga A, Kudo F, Eguchi T. FEBS Lett. 588 (2014) 995-1000, PMID 24530530
The crystal structure of the adenylation enzyme VinN reveals a unique beta-amino acid recognition mechanism. Miyanaga A, Cieslak J, Shinohara Y, Kudo F, Eguchi T. J Biol Chem. 289 (2014) 31448-57, PMID 25246523
Structure-based analysis of the molecular interactions between acyltransferase and acyl carrier protein in vicenistatin biosynthesis. Miyanaga A, Iwasawa S, Shinohara Y, Kudo F, Eguchi T. Proc Natl Acad Sci U S A. 113 (2016) 1802-7, PMID 26831085